Pathway figure: Therapeutic Application of MMEJ for Cancer Treatment
Paper: Exploiting the Microhomology-Mediated End-Joining Pathway in Cancer Therapy. Jeffrey Patterson-Fortin, et al. Cancer Res. ;80(21):4593-4600. PMC7641946, F2
Candidate Homo sapiens genes, from OCR of the figure and alias matching: POLQ, WEE1, ATR

Caption: (A) HR-deficient cancers require MMEJ to repair DSBs. Inhibition of POLQ results in synthetic lethality in HR-deficient cancers. (B) POLQ deficiency is synthetically lethal with ATR inhibition. Inhibition of the ATR-CHK1-WEE1 signaling cascade leading to replication stress in combination with POLQ inhibition would result in synthetic lethality. (C) PARP inhibition results in DSBs which can be repaired by MMEJ. Inhibition of both PARP and POLQ (MMEJ) induces synthetic lethality.
